A biochemical reaction

Equation:
alpha-D-Xylose <=> alpha-D-Xylulofuranose

Compounds:
  alpha-D-Xylose (C02205, C5H10O5)
  alpha-D-Xylulofuranose (C22501, C5H10O5)

Substrate-product pairs:
  alpha-D-Xylose / alpha-D-Xylulofuranose (RC00516)

This reaction is alpha-D-xylopyranose aldose-ketose-isomerase.
KEGG reaction R12986

Enzymes:
  xylose isomerase (EC 5.3.1.5)

Orthologs:
  xylose isomerase (xylA, K01805): Arabidopsis AT5G57655; E. coli xylA

References:
  Schray KJ and Rose IA. Anomeric specificity and mechanism of two pentose isomerases. Biochemistry 10:1058-62 (1971) PMID:5550812
  Lee CY et al. Catalytic mechanism of xylose (glucose) isomerase from Clostridium thermosulfurogenes. Characterization of the structural gene and function of active site histidine. J Biol Chem 265:19082-90 (1990) PMID:2229064
